ak3 (ZFIN:ZDB-GENE-040426-2142)
Organism: Danio rerio
Type: Gene Ontology causal activity model

Annotated activities:
- ak3 acts causally upstream of or within hemopoiesis [PMID 22139419]
- ak3 acts causally upstream of or within myeloid cell development [PMID 22139419]